Menaquinone biosynthesis in Burkholderia ambifaria (strain MC40-6)

Class: Quinol/quinone metabolism

Sub-pathway: menaquinol from 1,4-dihydroxy-2-naphthoate
Step 2 of 2: Ubiquinone/menaquinone biosynthesis C-methyltransferase UbiE, gene ubiE (BamMC406_2650), UniProt B1YWF9, EC 2.1.1.163, 2.1.1.201
  a 2-demethylmenaquinol + S-adenosyl-L-methionine = a menaquinol + S-adenosyl-L-homocysteine + H(+) [RHEA:42640]
  a 2-methoxy-6-(all-trans-polyprenyl)benzene-1,4-diol + S-adenosyl-L-methionine = a 5-methoxy-2-methyl-3-(all-trans-polyprenyl)benzene-1,4-diol + S-adenosyl-L-homocysteine + H(+) [RHEA:28286]
  Evidence for the pathway: by sequence model
